Pathway figure: Immunopathogenesis and Therapeutic Approaches in Pediatric Celiac Disease
Paper: Immunopathogenesis and Therapeutic Approaches in Pediatric Celiac Disease. Shreya Agarwal, et al. Expert Rev Clin Immunol. ;12(8):857-869. PMC4975578, F2
Candidate Homo sapiens genes, from OCR of the figure and alias matching: MICA, IFNG, IL15, TH, JAK3

Caption: Figure describes the various roles of IL-15 in CD immunopathogenesis. Gliadin on entering the lamina propria activates dendritic cells to secrete IL-15. (1) IL-15 acts on IELs on the epithelium to upregulate NKG2D and NKG2C receptors which interact with MICA and HLA-E ligands respectively on the epithelial cells and release perforins, granzymes, etc. that produce cell damage and villous atrophy. (2) IL-15 acts on Th1 cells to inhibit the release of regulatory T cells (Treg) and prevents development of oral tolerance to gluten. (3) IL-15 also activates the anti apoptotic pathway in IELs through JAK3 STAT5 and Bcl-xl which initiates their aberrant differentiation and proliferation that plays a role in development of refractory CD (RCD).
